G2 Phase

Organism: Homo sapiens
Source: Reactome R-HSA-68911; GO: regulation of mitotic cell cycle (GO:0007346)

Part of: Mitotic G2-G2/M phases

This is one of two 'gap' phases in the standard eukaryotic mitotic cell cycle. It is the interval between the completion of DNA synthesis and the beginning of mitosis. Protein synthesis occurs in this phase, following DNA replication in the S phase. This is the time when the cell stockpiles on the cytoplasmic contents, before mitosis and cytokinesis occur (Mitchison 2003, Kaldis 2016).
PMID: 12921238, 27626033

Steps in order:

(1) Association of Cyclin A:phospho-Cdk2(Thr 160) with E2F1/E2F3
In G2, the cyclin A:Cdk2 complex associates with E2F1 and E2F3.
Inputs: E2F1/E2F3 + CCNA:p-T160-CDK2
Outputs: CCNA:p-T160-CDK2:E2F1/E2F3
Location: nucleoplasm
Where:
  E2F1/E2F3 = any of E2F1, E2F3
  CCNA:p-T160-CDK2 = complex of p-T160-CDK2, CCNA
  p-T160-CDK2: with O-phospho-L-threonine at 160
  CCNA = any of CCNA1, CCNA2
  CCNA:p-T160-CDK2:E2F1/E2F3 = complex of E2F1/E2F3, CCNA:p-T160-CDK2
PMID: 7958856, 8033208
Leads to: step 2

(2) Phosphorylation of E2F1/E2F3 by Cyclin A:phosph-Cdk2(Thr 160)
In G2 Cdk2, in association with cyclin A, phosphorylates E2F1 and E2F3 resulting in the inactivation and possibly degradation of these two transcription factors (Dynlacht et al., 1994; Krek et al., 1994).
Inputs: CCNA:p-T160-CDK2:E2F1/E2F3 + ATP
Outputs: ADP + CCNA:p-T160-CDK2:p-E2F1/p-E2F3
Location: nucleoplasm
Catalysed by: CCNA:p-T160-CDK2:E2F1/E2F3, cyclin-dependent protein serine/threonine kinase activity (active unit: p-T160-CDK2) (EC 2.7.11.22)
Where:
  CCNA:p-T160-CDK2:p-E2F1/p-E2F3 = complex of CCNA:p-T160-CDK2, p-E2F1/p-E2F3
  p-E2F1/p-E2F3 = any of p-E2F1, p-E2F3
  p-E2F1: with phosphorylated residue
  p-E2F3: with phosphorylated residue
PMID: 7958856, 8033208

Genes (5): CCNA1, CCNA2, CDK2, E2F1, E2F3